Pathway figure: Protective activity of genistein against bone and cartilage diseases
Paper: The protective activity of genistein against bone and cartilage diseases. Zhenyu Wu, et al. Front Pharmacol. 2022;13:1016981. PMC9492956, F5

Caption: Genistein can inhibit the activity of MAPK/NF-κB signaling pathway, which is involved in the pathological development of osteoporosis, intervertebral disc degeneration, osteoarthritis, and rheumatoid arthritis.
